L-Leucyl-tRNA (cpd12003) in ModelSEED biochemistry

formula C26H39N6O17P2R2, charge -1, mass 365.0

Synonyms: L-Leucyl-tRNA(Leu); L-leucyl-tRNA(Leu)

KEGG C02047; BiGG leutrna

Formed in:
- Protein <=> L-Leucyl-tRNA (rxn05784)
- ATP + L-Leucine + tRNA(Leu) <=> PPi + AMP + H+ + L-Leucyl-tRNA (rxn06441, EC 6.1.1.4)
Consumed in:
- Protein + L-Leucyl-tRNA <=> tRNA + L-Leucyl-protein (rxn06491, EC 2.3.2.6)
- 4.2 ATP + 0.05 L-Lysyl-tRNA + 0.13 L-Alanyl-tRNA + 0.07 L-Leucyl-tRNA + 0.03 L-Arginyl-tRNA + 0.04 Gln-tRNA(Gln) + 0.2 Glycyl-tRNA(Gly) + 0.02 L-Methionyl-tRNA + 0.04 L-Seryl-tRNA(Ser) + 0.08 L-Valyl-tRNA(Val) + 0.04 L-Prolyl-tRNA(Pro) + 0.02 L-Tyrosyl-tRNA(Tyr) + 0.04 L-Aspartyl-tRNA(Asp) + 0.04 L-Glutamyl-tRNA-Glu + 0.01 L-Histidyl-tRNA(His) + 0.05 L-Threonyl-tRNA(Thr) + 0.02 L-Cysteinyl-tRNA(Cys) + 0.05 L-Isoleucyl-tRNA(Ile) + 0.04 Asn-tRNA(Asn) + 0.02 L-Phenylalanyl-tRNA(Phe) + 0.01 L-Tryptophanyl-tRNA(Trp) <=> 4.2 ADP + 4.2 Phosphate + 0.0988 Protein + 0.02 tRNA(Tyr) + 0.13 tRNA(Ala) + 0.03 tRNA(Arg) + 0.04 tRNA(Asn) + 0.04 tRNA(Asp) + 0.02 tRNA(Cys) + 0.04 tRNA(Gln) + 0.04 tRNA-Glu + 0.2 tRNA(Gly) + 0.01 tRNA(His) + 0.05 tRNA(Ile) + 0.07 tRNA(Leu) + 0.05 tRNA(Lys) + 0.02 tRNA(Met) + 0.02 tRNA(Phe) + 0.04 tRNA(Pro) + 0.04 tRNA(Ser) + 0.05 tRNA(Thr) + 0.01 tRNA(Trp) + 0.08 tRNA(Val) (rxn12192)
- 19974 H2O + 19944 GTP + 1083 L-Alanyl-tRNA + 777 L-Leucyl-tRNA + 449 L-Arginyl-tRNA + 524 Gln-tRNA(Gln) + 934 Glycyl-tRNA(Gly) + 257 L-Methionyl-tRNA + 598 L-Seryl-tRNA(Ser) + 596 L-Valyl-tRNA(Val) + 436 L-Prolyl-tRNA(Pro) + 253 L-Tyrosyl-tRNA(Tyr) + 660 L-Aspartyl-tRNA(Asp) + 612 L-Glutamyl-tRNA-Glu + 177 L-Histidyl-tRNA(His) + 566 L-Threonyl-tRNA(Thr) + 107 L-Cysteinyl-tRNA(Cys) + 506 L-Isoleucyl-tRNA(Ile) + 507 Asn-tRNA(Asn) + 330 L-Phenylalanyl-tRNA(Phe) + 125 L-Tryptophanyl-tRNA(Trp) + 505 L-Lysine-tRNA (Lys) <=> 19944 Phosphate + 19944 GDP + 28346 H+ + 253 tRNA(Tyr) + 1083 tRNA(Ala) + 449 tRNA(Arg) + 507 tRNA(Asn) + 660 tRNA(Asp) + 107 tRNA(Cys) + 524 tRNA(Gln) + 612 tRNA-Glu + 934 tRNA(Gly) + 177 tRNA(His) + 506 tRNA(Ile) + 777 tRNA(Leu) + 505 tRNA(Lys) + 257 tRNA(Met) + 330 tRNA(Phe) + 436 tRNA(Pro) + 598 tRNA(Ser) + 566 tRNA(Thr) + 125 tRNA(Trp) + 596 tRNA(Val) + protein for shewanella MR-1 (aerobic growth) (rxn13742)
- L-Leucyl-tRNA <=> tRNA(Leu) + L-Leucine_biomass (rxn31122)
- L-Leucyl-tRNA <=> tRNA(Leu) + C00123_biomass (rxn31614)
- Protein + L-Leucyl-tRNA <=> tRNA(Leu) + L-Leucyl-protein (rxn39425)
- L-Leucyl-tRNA + L-Phenylalanyl-tRNA(Phe) <=> tRNA(Leu) + tRNA(Phe) + Cyclo(L-leucyl-L-phenylalanyl) (rxn40165, EC 2.3.2.20)
- 2 L-Leucyl-tRNA <=> 2 tRNA(Leu) + Cyclo(L-leucyl-L-leucyl) (rxn40167, EC 2.3.2.22)
- L-Leucyl-tRNA + N-terminal L-lysyl-[protein] <=> H+ + tRNA(Leu) + N-terminal L-leucyl-L-lysyl-[protein] (rxn48748)
- L-Leucyl-tRNA + N-terminal L-glutamyl-[protein] <=> H+ + tRNA(Leu) + N-terminal-L-leucyl-L-glutamyl-Protein (rxn52952)
- L-Leucyl-tRNA + N-terminal L-arginyl-[protein] <=> H+ + tRNA(Leu) + N-terminal L-leucyl-L-arginyl-[protein] (rxn52953)
- L-Leucyl-tRNA + N-terminal L-aspartyl-[protein] <=> H+ + tRNA(Leu) + N-terminal-L-leucyl-L-aspartyl-Protein (rxn52954)